MNXR177631: RXN0-2141.c

Reaction: O-[S-3-oxo-(5Z-dodecenoylpantetheine)-4'-phosphoryl]-L-serine residue (MNXM10766) + CO2 (MNXM13) + ACP (MNXM740696) = O-(S-(3Z)-decenoylpantetheine-4'-phosphoryl)-L-serine residue (MNXM11071) + Malonyl-acyl-carrierprotein- (MNXM731940)
Not balanced or not checked.

The same reaction in each source database:
- ModelSEED rxn26005 (RXN0-2141.c): H+ + Malonyl-acyl-carrierprotein- + Cis-delta-3-decenoyl-ACPs = CO2 + ACP + a 3-oxo-cis-delta5-dodecenoyl-[acp]
